SLC1A2 (solute carrier family 1 (glial high affinity glutamate transporter), member 2)
Signalling relations curated in SPIKE. Organism: Homo sapiens.

Upstream: SOD1 inhibits (-) SLC1A2. Extracted automatically from Kegg XML filespath:hsa05030
Interacts with: MAPT (IP) [PMID 19527721]; GRB2 (Y2H) [PMID 20936779]